# SMb20537 regulon

Organism: Rhizobium etli CFN 42
Source: RegPrecise 3
Regulator type: Transcription factor
Size: 4 genes in 2 operons
Method: comparative genomics reconstruction; positions are relative to the first gene's start codon

Regulated operons:
Operon SMb20538
  Site: ATAGCGCAAATTTGCAATAC at -129 (score 5.4)
  SMb20538 (RHE_CH00073): Sugar ABC transporter, substrate-binding protein
Operon SMb20537-COG4289-COG0111
  Site: GTATTGCAAATTTGCGCTAT at -37 (score 5.4)
  SMb20537 (RHE_CH00074): Transcriptional regulator, LacI family
  COG4289 (RHE_CH00075): Uncharacterized protein conserved in bacteria
  COG0111 (RHE_CH00076): Phosphoglycerate dehydrogenase and related dehydrogenases

Biological process: Sugar utilization
Regulator family: LacI
Regulator locus tag: RHE_CH00074
Regulog: SMb20537 - Rhizobiales
